Phosphatase activities on PI(3,4,5)P3 and PI(3,4)P2 (BioModels MODEL1704190000)

Phosphatase activities on PI(3,4,5)P3 and PI(3,4)P2
This model describes the action of various phosphatases on
PI(3,4,5)P3 and PI(3,4)P2, in response to a stimulation by EGF. It
contains boolean switches to simulate knock-down and knock-out of
phosphatases as well as inhibition of PI3 kinase.

This model is described in the article:

Mouhannad Malek, Anna Kielkowska, Tamara Chessa, Karen E. Anderson, David Barneda, P?nar Pir, Hiroki Nakanishi, Satoshi Eguchi, Atsushi Koizumi, Junko Sasaki, Véronique Juvin, Vladimir Y. Kiselev, Izabella Niewczas, Alexander Gray, Alexandre Valayer, Dominik Spensberger, Marine Imbert, Sergio Felisbino, Tomonori Habuchi, Soren Beinke, Sabina Cosulich, Nicolas Le Novère, Takehiko Sasaki, Jonathan Clark, Phillip T. Hawkins and Len R. Stephens
Molecular Cell

Abstract:

The PI3K signaling pathway regulates cell growth and movement and is heavily mutated in cancer. Class I PI3Ks synthesize the lipid messenger PI(3,4,5)P3. PI(3,4,5)P3 can be dephosphorylated by 3- or 5-phosphatases, the latter producing PI(3,4)P2. The PTEN tumor suppressor is thought to function primarily as a PI(3,4,5)P3 3-phosphatase, limiting activation of this pathway. Here we show that PTEN also functions as a PI(3,4)P2 3-phosphatase, both in vitro and in vivo. PTEN is a major PI(3,4)P2 phosphatase in Mcf10a cytosol, and loss of PTEN and INPP4B, a known PI(3,4)P2 4-phosphatase, leads to synergistic accumulation of PI(3,4)P2, which correlated with increased invadopodia in epidermal growth factor (EGF)-stimulated cells. PTEN deletion increased PI(3,4)P2 levels in a mouse model of prostate cancer, and it inversely correlated with PI(3,4)P2 levels across several EGF-stimulated prostate and breast cancer lines. These results point to a role for PI(3,4)P2 in the phenotype caused by loss-of-function mutations or deletions in PTEN.

This model is hosted on BioModels Database and identified by: MODEL1704190000.

To cite BioModels Database, please use: Chelliah V et al. BioModels: ten-year anniversary. Nucl. Acids Res. 2015, 43(Database issue):D542-8.

To the extent possible under law, all copyright and related or neighbouring rights to this encoded model have been dedicated to the public domain worldwide. Please refer to CC0 Public Domain Dedication for more information.
Publication: PTEN Regulates PI(3,4)P2 Signaling Downstream of Class I PI3K | Mouhannad Malek, Anna Kielkowska, Tamara Chessa, Karen E. Anderson, David Barneda, P?nar Pir, Hiroki Nakanishi, Satoshi Eguchi, Atsushi Koizumi, Junko Sasaki, Véronique Juvin, Vladimir Y. Kiselev, Izabella Niewczas, Alexander Gray, Alexandre Valayer, Dominik Spensberger, Marine Imbert, Sergio Felisbino, Tomonori Habuchi, Soren Beinke, Sabina Cosulich, Nicolas Le Novère, Takehiko Sasaki, Jonathan Clark, Phillip T. Hawkins and Len R. Stephens | Molecular Cell , DOI: 10.1016/j.molcel.2017.09.024 | Babraham Institute, Cambridge, UK | The PI3K signaling pathway regulates cell growth and movement and is heavily mutated in cancer. Class I PI3Ks synthesize the lipid messenger PI(3,4,5)P3. PI(3,4,5)P3 can be dephosphorylated by 3- or 5-phosphatases, the latter producing PI(3,4)P2. The PTEN tumor suppressor is thought to function primarily as a PI(3,4,5)P3 3-phosphatase, limiting activation of this pathway. Here we show that PTEN also functions as a PI(3,4)P2 3-phosphatase, both in vitro and in vivo. PTEN is a major PI(3,4)P2 phosphatase in Mcf10a cytosol, and loss of PTEN and INPP4B, a known PI(3,4)P2 4-phosphatase, leads to synergistic accumulation of PI(3,4)P2, which correlated with increased invadopodia in epidermal growth factor (EGF)-stimulated cells. PTEN deletion increased PI(3,4)P2 levels in a mouse model of prostate cancer, and it inversely correlated with PI(3,4)P2 levels across several EGF-stimulated prostate and breast cancer lines. These results point to a role for PI(3,4)P2 in the phenotype caused by loss-of-function mutations or deletions in PTEN.

Format: SBML (L2V4)

Annotations: is; BioModels Database MODEL1704190000; hasProperty; Mathematical Modelling Ontology Ordinary differential equation model